MNXR120624: reaction in the MetaNetX namespace

Reaction: a NifEN protein complex + a NifDK protein carrying an M-cluster = a NifEN protein complex carrying an M-cluster + a NifDK protein complex
Not balanced or not checked.
Compounds:
- a NifEN protein complex (MNXM164481; metacycM:NifEN), C10H16N4O4S2*6, charge 0, SMILES [*]N[C@@H](CS)C(=O)[*][*]N[C@@H](CS)C(=O)[*][*]N[C@@H](CC(N)=O)C([*])=O
- a NifDK protein carrying an M-cluster (MNXM166803; metacycM:NifDK-M-cluster)
- a NifEN protein complex carrying an M-cluster (MNXM164483; metacycM:NifEN-M-cluster)
- a NifDK protein complex (MNXM166802; metacycM:NifDK), C9H12N4O2S*4, charge 0, SMILES [*]N[C@@H](CS)C(=O)[*][*]N[C@@H](CC1=CN=CN1)C([*])=O

The same reaction in each source database:
- MetaCyc RXN-17060: a NifEN protein complex carrying an M-cluster + a NifDK protein complex => a NifDK protein carrying an M-cluster + a NifEN protein complex
